OptFlux repository model iCce806: Transport Extracellular
Organism: an organism that the file does not name
16 reactions and 14 genes.

1. D alanine transport in out via proton symport
   D Alanine [extracellular] + H [extracellular] <=> D Alanine [cytosol] + H+ [cytosol]
   Genes: cce_0863

2. L alanine transport in out via proton symport
   L Alanine [extracellular] + H [extracellular] <=> L Alanine [cytosol] + H+ [cytosol]
   Genes: cce_0863

3. S adenosyl L methionine transport in via proton symport
   S Adenosyl L methionine [extracellular] + H [extracellular] => S Adenosyl L methionine [cytosol] + H+ [cytosol]
   Genes: cce_1411

4. D lactate transport via proton symport
   H [extracellular] + D Lactate [extracellular] <=> H+ [cytosol] + D Lactate [cytosol]
   Genes: cce_3530

5. D galactose transport via ABC system
   ATP [cytosol] + D Galactose [extracellular] + H2O [cytosol] => ADP [cytosol] + D Galactose [cytosol] + H+ [cytosol] + Phosphate [cytosol]
   Genes: cce_4650

6. Na glutamate symport
   L Glutamate [extracellular] + Sodium [extracellular] => L Glutamate [cytosol] + Sodium [cytosol]
   Genes: cce_3497

7. D glutamate transport in via sodium symport
   D Glutamate [extracellular] + Sodium [extracellular] => D Glutamate [cytosol] + Sodium [cytosol]
   Genes: cce_3497

8. glycolate transport via proton symport reversible
   Glycolate [extracellular] + H [extracellular] <=> Glycolate [cytosol] + H+ [cytosol]
   Genes: cce_3530

9. glycine transport in out via proton symport
   Glycine [extracellular] + H [extracellular] <=> Glycine [cytosol] + H+ [cytosol]
   Genes: cce_0863

10. L isoleucine transport via ABC system
   ATP [cytosol] + H2O [cytosol] + L Isoleucine [extracellular] => ADP [cytosol] + H+ [cytosol] + L Isoleucine [cytosol] + Phosphate [cytosol]
   Genes: cce_0399 and cce_2946 and cce_4521 and cce_3156 and cce_3417

11. potassium transport via ABC system, EC 3.6.3.12
   ATP [cytosol] + H2O [cytosol] + K [extracellular] => ADP [cytosol] + H+ [cytosol] + K+ [cytosol] + Phosphate [cytosol]
   Genes: cce_3887 and cce_3892 and cce_3891

12. L leucine transport via ABC system
   ATP [cytosol] + H2O [cytosol] + L Leucine [extracellular] => ADP [cytosol] + H+ [cytosol] + L Leucine [cytosol] + Phosphate [cytosol]
   Genes: cce_0399 and cce_2946 and cce_4521 and cce_3156 and cce_3417

13. L lactate reversible transport via proton symport
   H [extracellular] + L Lactate [extracellular] <=> H+ [cytosol] + L Lactate [cytosol]
   Genes: cce_3530

14. L methionine transport via ABC system
   ATP [cytosol] + H2O [cytosol] + L Methionine [extracellular] => ADP [cytosol] + H+ [cytosol] + L Methionine [cytosol] + Phosphate [cytosol]
   Genes: cce_3285

15. D methionine transport via ABC system
   ATP [cytosol] + H2O [cytosol] + D Methionine [extracellular] => ADP [cytosol] + H+ [cytosol] + D Methionine [cytosol] + Phosphate [cytosol]
   Genes: cce_3285

16. L valine transport via ABC system
   ATP [cytosol] + H2O [cytosol] + L Valine [extracellular] => ADP [cytosol] + H+ [cytosol] + Phosphate [cytosol] + L Valine [cytosol]
   Genes: cce_0399 and cce_2946 and cce_4521 and cce_3156 and cce_3417

Genes: cce_0863, cce_1411, cce_3530, cce_4650, cce_3497, cce_0399, cce_2946, cce_4521, cce_3156, cce_3417, cce_3887, cce_3892, cce_3891, cce_3285